KCND2 (Homo sapiens): relations recorded in HumanCyc
Pathway Commons derived these pairs by rule from the database's reactions. Any PMIDs belong to those reactions, and may not test the pair.

KCND2 catalyses a step that follows the step catalysed by SLC24A1.
KCND2 catalyses a step that precedes the step catalysed by SLC24A1.
KCND2 controls transport of the chemical potassium(1+) [PMID 9023774, 9230439, 9452476, 9831708, 10025409, 10219239 and 51 more].